MNXR197522: reaction in the MetaNetX namespace

Reaction: Ephdine + 3 H(+) + 2 NADPH = (-)-gallocatechin + 2 NADP(+)
Mass and charge balanced.
Compounds:
- Ephdine (MNXM1369089; seedM:cpd03505), C15H9O7, charge -1, SMILES O=C1C=C([O-])C=C2OC(C3=CC(O)=C(O)C(O)=C3)C(=O)C=C12
- H(+) (MNXM1; mnx:PROTON), H, charge 1, SMILES [H+]
- NADPH (MNXM738702; chebi:57783), C21H26N7O17P3, charge -4, SMILES NC(=O)C1=CN([C@@H]2O[C@H](COP(=O)([O-])OP(=O)([O-])OC[C@H]3O[C@@H](N4C=NC5=C4N=CN=C5N)[C@H](OP(=O)([O-])[O-])[C@@H]3O)[C@@H](O)[C@H]2O)C=CC1
- (-)-gallocatechin (MNXM165255; chebi:71225), C15H14O7, charge 0, SMILES OC1=CC2=C(C[C@@H](O)[C@H](C3=CC(O)=C(O)C(O)=C3)O2)C(O)=C1
- NADP(+) (MNXM5; chebi:58349), C21H25N7O17P3, charge -3, SMILES NC(=O)C1=CC=C[N+]([C@@H]2O[C@H](COP(=O)([O-])OP(=O)([O-])OC[C@H]3O[C@@H](N4C=NC5=C4N=CN=C5N)[C@H](OP(=O)([O-])[O-])[C@@H]3O)[C@@H](O)[C@H]2O)=C1

The same reaction in each source database:
- ModelSEED rxn44594: 2 NADP + (-)-gallocatechin = 2 NADPH + 3 H+ + Ephdine
